MNXR144390: indole-3-acetate beta-glucosyltransferase

Reaction: UDP + Indole propanoyl-beta-1-D-glucose = UDP-alpha-D-glucose + Indole propionic acid
Not balanced or not checked.
Compounds:
- UDP (MNXM1102128; chebi:58223), C9H11N2O12P2, charge -3, SMILES O=C1C=CN([C@@H]2O[C@H](COP(=O)([O-])OP(=O)([O-])[O-])[C@@H](O)[C@H]2O)C(=O)N1
- Indole propanoyl-beta-1-D-glucose (MNXM167989; sabiorkM:28410)
- UDP-alpha-D-glucose (MNXM1364019; chebi:58885), C15H22N2O17P2, charge -2, SMILES O=C1C=CN([C@@H]2O[C@H](COP(=O)([O-])OP(=O)([O-])O[C@H]3O[C@H](CO)[C@@H](O)[C@H](O)[C@H]3O)[C@@H](O)[C@H]2O)C(=O)N1
- Indole propionic acid (MNXM167990; sabiorkM:28411)
EC numbers: 2.4.1.121 (indole-3-acetate beta-glucosyltransferase)

The same reaction in each source database:
- SABIO-RK 13132: UDPglucose + Indole propionic acid = UDP + Indole propanoyl-beta-1-D-glucose
